Pathway: L-leucine biosynthesis
Organism: Haemophilus influenzae (strain ATCC 51907 / DSM 11121 / KW20 / Rd)

Class: Amino-acid biosynthesis

Sub-pathway: L-leucine from 3-methyl-2-oxobutanoate
Step 1 of 4: 2-isopropylmalate synthase, gene leuA (HI_0986), UniProt P43861, EC 2.3.3.13
  3-methyl-2-oxobutanoate + acetyl-CoA + H2O = (2S)-2-isopropylmalate + CoA + H(+) [RHEA:21524]
  Cofactors: Mn(2+)
  Location: Cytoplasm
  Evidence for the pathway: by sequence model
Step 2 of 4: 3-isopropylmalate dehydratase large subunit, gene leuC (HI_0988), UniProt P44968, EC 4.2.1.33
  (2R,3S)-3-isopropylmalate = (2S)-2-isopropylmalate [RHEA:32287]
  Cofactors: [4Fe-4S] cluster
  Function: Catalyzes the isomerization between 2-isopropylmalate and 3-isopropylmalate, via the formation of 2-isopropylmaleate.
  Evidence for the pathway: by sequence model
Step 2 of 4: 3-isopropylmalate dehydratase small subunit, gene leuD (HI_0989), UniProt P44438, EC 4.2.1.33
  (2R,3S)-3-isopropylmalate = (2S)-2-isopropylmalate [RHEA:32287]
Step 3 of 4: 3-isopropylmalate dehydrogenase, gene leuB (HI_0987), UniProt P43860, EC 1.1.1.85
  (2R,3S)-3-isopropylmalate + NAD(+) = 4-methyl-2-oxopentanoate + CO2 + NADH [RHEA:32271]
  Cofactors: Mg(2+), Mn(2+)
  Location: Cytoplasm
Step 4 of 4: Branched-chain-amino-acid aminotransferase, gene ilvE (HI_1193), UniProt P54689, EC 2.6.1.42
  L-leucine + 2-oxoglutarate = 4-methyl-2-oxopentanoate + L-glutamate [RHEA:18321]
  L-isoleucine + 2-oxoglutarate = (S)-3-methyl-2-oxopentanoate + L-glutamate [RHEA:24801]
  L-valine + 2-oxoglutarate = 3-methyl-2-oxobutanoate + L-glutamate [RHEA:24813]
  Cofactors: pyridoxal 5'-phosphate
